One lipid class (a kind of Steroids and derivatives), from SwissLipids.
SMILES: C12C(C3C(C(CC3)*)(C)CC1)CCC4C2(CCC(C4)OC(*)=O)C

Name of this entry: Sterol esters.